polyglutamine
Homo sapiens, Comparative Toxicogenomics Database, MeSH C097188

Polyglutamine affects the localization of protein:
- ATF5 (PMID 28861715)

Interactions in context:
- [polyglutamine affects the localization of ATF5 protein] which results in decreased expression of MCL1 protein (PMID 28861715)

Effects on cell and tissue processes:
- polyglutamine results in increased inclusion body assembly, in Cerebral Cortex (PMID 28861715)
- polyglutamine results in increased inclusion body assembly, in Corpus Striatum (PMID 28861715)
- [polyglutamine results in increased inclusion body assembly] which affects the localization of ATF5 protein, in Cerebral Cortex, Neurons, Intranuclear Inclusion Bodies (PMID 28861715)
- [polyglutamine results in increased inclusion body assembly] which affects the localization of ATF5 protein, in Corpus Striatum, Neurons, Intranuclear Inclusion Bodies (PMID 28861715)
- [polyglutamine results in increased inclusion body assembly] which affects the localization of ATF5 protein, in Cerebral Cortex, Neuropil, Inclusion Bodies (PMID 28861715)
- [polyglutamine results in increased inclusion body assembly] which affects the localization of ATF5 protein, in Cerebral Cortex, Neurites, Inclusion Bodies (PMID 28861715)
- [polyglutamine results in increased inclusion body assembly] which affects the localization of ATF5 protein, in Cerebral Cortex, Neurons, Cell Body, Inclusion Bodies (PMID 28861715)
